A lipid-related gene of Drosophila melanogaster (LIPID MAPS Proteome Database).

EC Number: 2.4.1.260
Catalytic Activity: Dolichyl beta-D-mannosyl phosphate + D-Man- alpha-(1->2)-D-Man-alpha-(1->2)-D-Man-alpha-(1->3)-(D-Man-alpha- (1->2)-D-Man-alpha-(1->3)-D-Man-alpha-(1->6))-D-Man-beta-(1->4)-D- GlcNAc-beta-(1->4)-D-GlcNAc-diphosphodolichol = D-Man-alpha- (1->2)-D-Man-alpha-(1->2)-D-Man-alpha-(1->3)-(D-Man-alpha-(1->2)- D-Man-alpha-(1->3)-(D-Man-alpha-(1->6))-D-Man-alpha-(1->6))-D-Man- beta-(1->4)-D-GlcNAc-beta-(1->4)-D-GlcNAc-diphosphodolichol + dolichyl phosphate.
Function: Adds the eighth mannose residue in an alpha-1,6 linkage onto the dolichol-PP-oligosaccharide precursor (dolichol-PP- Man(7)GlcNAc(2)) required for protein glycosylation. {ECO:0000250}.
Pathway: Protein modification; protein glycosylation.
Similarity: Belongs to the glycosyltransferase 22 family. {ECO:0000305}.
Subcellular Location: Endoplasmic reticulum membrane {ECO:0000250}; Multi-pass membrane protein {ECO:0000250}.
KEGG pathways: Metabolic pathways; N-Glycan biosynthesis
GO function: alpha-1,6-mannosyltransferase activity (ISS); dol-P-Man:Man(7)GlcNAc(2)-PP-Dol alpha-1,6-mannosyltransferase activity (IEA)
GO process: dolichol-linked oligosaccharide biosynthetic process (ISS); mannosylation (ISS); protein glycosylation (ISS)
GO component: endoplasmic reticulum (ISS); integral component of membrane (IEA)
Domains: GPI mannosyltransferase

Name of this entry: CG8412, CG8412 gene product from transcript CG8412-RA (Drosophila melanogaster).